N-(2-(2-(4-(4-(2-hydroxypropyl)piperazin-1-yl)-2-methoxyphenylamino)pyrrolo(2,1-f)(1,2,4)triazin-7-yl)phenyl)-N-methylmethanesulfonamide
Homo sapiens, Comparative Toxicogenomics Database, MeSH C562237

Interactions in context:
- ALK protein modified form results in increased susceptibility to N-(2-(2-(4-(4-(2-hydroxypropyl)piperazin-1-yl)-2-methoxyphenylamino)pyrrolo(2,1-f)(1,2,4)triazin-7-yl)phenyl)-N-methylmethanesulfonamide (PMID 21859094)
- [ALK protein modified form results in increased susceptibility to N-(2-(2-(4-(4-(2-hydroxypropyl)piperazin-1-yl)-2-methoxyphenylamino)pyrrolo(2,1-f)(1,2,4)triazin-7-yl)phenyl)-N-methylmethanesulfonamide] which results in increased activity of CASP3 protein (PMID 21859094)
- [ALK protein modified form results in increased susceptibility to N-(2-(2-(4-(4-(2-hydroxypropyl)piperazin-1-yl)-2-methoxyphenylamino)pyrrolo(2,1-f)(1,2,4)triazin-7-yl)phenyl)-N-methylmethanesulfonamide] which results in increased activity of CASP7 protein (PMID 21859094)

Effects on cell and tissue processes:
- N-(2-(2-(4-(4-(2-hydroxypropyl)piperazin-1-yl)-2-methoxyphenylamino)pyrrolo(2,1-f)(1,2,4)triazin-7-yl)phenyl)-N-methylmethanesulfonamide results in decreased cell population proliferation, in Lymphatic System, Cell Line, Tumor (PMID 21859094)
- N-(2-(2-(4-(4-(2-hydroxypropyl)piperazin-1-yl)-2-methoxyphenylamino)pyrrolo(2,1-f)(1,2,4)triazin-7-yl)phenyl)-N-methylmethanesulfonamide results in decreased cell population proliferation, in T-Lymphocytes, Cell Line, Tumor (PMID 21859094)
- [N-(2-(2-(4-(4-(2-hydroxypropyl)piperazin-1-yl)-2-methoxyphenylamino)pyrrolo(2,1-f)(1,2,4)triazin-7-yl)phenyl)-N-methylmethanesulfonamide results in decreased cell population proliferation] which results in decreased phosphorylation of ALK protein modified form, in Lymphatic System, Cell Line, Tumor (PMID 21859094)
